PHD2-VHL signaling cascade: an opportunity to regulate the HIF pathway
Hypoxia Inducible Factor-1α in Osteochondral Tissue Engineering. Dheraj K. Taheem, et al. Tissue Eng Part B Rev.  April 2020;26(2):105-115. PMC7166133, F4

The PHD2-VHL signaling cascade: an opportunity to regulate the HIF pathway. In response to molecular oxygen (O2), FIH and PHD2 (in the presence of Fe2+, 2-OG, and ascorbate) hydroxylate specific amino acid residues on HIF-1α. FIH-mediated hydroxylation blocks cofactors CBP/p300 from binding to HIF-1α, thereby reducing HIF transcriptional activity. PHD2-mediated hydroxylation results in ubiquitination of the ODDD domain of HIF-1α by the VHL component of the ECV (elongin/culin/VHL) ubiquitin ligase complex, thus promoting degradation of HIF-1α in the 265 proteasome and reducing HIF transcriptional activity. Under hypoxic conditions, PHD2 and FIH activity are reduced, thus enabling HIF-1α to translocate and accumulate in the nucleus, where it activates expression of HIF target genes in the HRE as part of a transcriptional complex with HIF-1β, CBP/p300, and other cofactors. A negative feedback mechanism exists in which PHD2 expression is also enhanced by HIF activity. CBP, CREB-binding protein; FIH, factor inhibiting HIF; 2-OG, 2-oxoglutarate; ODDD, oxygen-dependent degradation domain; PHD2-VHL, prolyl hydroxylase 2–von Hippel-Lindau. Color images are available online.

Candidate Homo sapiens genes, from OCR of the figure and alias matching: HIF1A, OPN1LW, EP300, EGLN1, VHL
